# condensation enzyme
KEGG ortholog K21186
Symbol: sgcC5, mdpC5, kedY5

## Pathways
  Biosynthesis of enediyne antibiotics (map01059)

## Functional classification
  KEGG Orthology (KO) > Brite Hierarchies > Protein families: metabolism > Polyketide biosynthesis proteins
  Polyketide biosynthesis proteins > Polyketide tailoring proteins > Others

## Cross-references
  COG: COG1020

## References
  Liu W et al. Biosynthesis of the enediyne antitumor antibiotic C-1027. Science 297:1170-3 (2002) PMID:12183628 [sgcC5]
  Lin S et al. Specificity of the ester bond forming condensation enzyme SgcC5 in C-1027 biosynthesis. Org Lett 14:2300-3 (2012) doi:10.1021/ol300720s
  Van Lanen SG et al. Characterization of the maduropeptin biosynthetic gene cluster from Actinomadura madurae ATCC 39144 supporting a unifying paradigm for enediyne biosynthesis. J Am Chem Soc 129:13082-94 (2007) PMID:17918933 [mdpC5]
  Huang SX et al. A new member of the 4-methylideneimidazole-5-one-containing aminomutase family from the enediyne kedarcidin biosynthetic pathway. Proc Natl Acad Sci U S A 110:8069-74 (2013) PMID:23633564 [kedY5]
